Equation: (E)-cinnamate + reduced [NADPH--hemoprotein reductase] + O2 = (E)-4-coumarate + oxidized [NADPH--hemoprotein reductase] + H2O + H(+)
Left side:
- (E)-cinnamate [trans-cinnamate]: CHEBI:15669; formula C9H7O2, charge -1; SMILES O=C([O-])/C=C/c1ccccc1
- reduced [NADPH--hemoprotein reductase]: GENERIC:11964; reactive part FMNH2 (CHEBI:57618)
- O2 [dioxygen]: CHEBI:15379; formula O2, charge 0; SMILES O=O
Right side:
- (E)-4-coumarate [trans-4-coumarate]: CHEBI:12876; formula C9H7O3, charge -1; SMILES O=C([O-])/C=C/c1ccc(O)cc1
- oxidized [NADPH--hemoprotein reductase]: GENERIC:11965; reactive part FMN (CHEBI:58210)
- H2O [water]: CHEBI:15377; formula H2O, charge 0; SMILES O
- H(+) [hydron]: CHEBI:15378; formula H, charge 1; SMILES [H+]
Reaction SMILES (left to right): O=C([O-])/C=C/C1=CC=CC=C1.CC1=C(C)C=C2C(=C1)NC1=C(NC(=O)NC1=O)N2C[C@H](O)[C@H](O)[C@H](O)COP(=O)([O-])[O-].O=O>>O=C([O-])/C=C/C1=CC=C(O)C=C1.CC1=C(C)C=C2C(=C1)/N=C1/C(=O)[N-]C(=O)N=C1N2C[C@H](O)[C@H](O)[C@H](O)COP(=O)([O-])[O-].[H]O[H].[H+]
Status: approved, chemically balanced.

Enzymes curated in Swiss-Prot (19 proteins, 18 organisms):
- Helianthus tuberosus (Jerusalem artichoke) (Helianthus tomentosus): CYP73A1 (Q04468; physiological direction left-to-right; experimental; PMID:8026495, PMID:9398253)
- Sorghum bicolor (Sorghum) (Sorghum vulgare): CYP73A33 (Q94IP1; physiological direction left-to-right; experimental; PMID:32332088)
- Arabidopsis thaliana (Mouse-ear cress): CYP73A5 (P92994; by similarity)
- Catharanthus roseus (Madagascar periwinkle) (Vinca rosea): CYP73A4 (P48522; by similarity)
- Cicer arietinum (Chickpea) (Garbanzo): CYP73A19 (O81928; by similarity)
- Glycine max (Soybean) (Glycine hispida): CYP73A11 (Q42797; by similarity)
- Glycyrrhiza echinata (Licorice): CYP73A14 (Q96423; by similarity)
- Medicago sativa (Alfalfa): CYP73A3 (P37114; by similarity)
- Narcissus pseudonarcissus (Daffodil): C4H (A0A2H5AIX7; by similarity)
- Oryza sativa subsp. japonica (Rice): C4HL (Q5W6F1; physiological direction left-to-right; by similarity)
- Petroselinum crispum (Parsley) (Petroselinum hortense): CYP73A10 (Q43033; by similarity)
- Petunia hybrida (Petunia): C4H1 (F1B282; by similarity); C4H2 (F1B283; by similarity)
- Pisum sativum (Garden pea) (Lathyrus oleraceus): CYP73A9 (Q43067; by similarity)
- Populus kitakamiensis (Aspen) (Populus sieboldii x Populus grandidentata): CYP73A16 (Q43054; by similarity)
- Populus tremuloides (Quaking aspen): CYP73A13 (O24312; by similarity)
- Ruta graveolens (Common rue): CYP73A2 (Q9AR74; by similarity)
- Vigna radiata var. radiata (Mung bean) (Phaseolus aureus): CYP73A2 (P37115; by similarity)
- Zinnia elegans (Garden zinnia) (Zinnia violacea): CYP73A12 (Q43240; by similarity)

Literature: PMID:4153152, PMID:4383827

Enzyme classification: EC 1.14.14.91, trans-cinnamate 4-monooxygenase
Gene Ontology function: GO:0016710 trans-cinnamate 4-monooxygenase activity
Cross-references: MetaCyc TRANS-CINNAMATE-4-MONOOXYGENASE-RXN; KEGG R02253
Rhea entry RHEA:10608.
